A compound

Properties:
* Formula: C17H22NOS2. Br
* Exact mass: 399.0326
* Mol weight: 400.40

Classification:
* Anatomical Therapeutic Chemical (ATC) classification > A ALIMENTARY TRACT AND METABOLISM > A03 DRUGS FOR FUNCTIONAL GASTROINTESTINAL DISORDERS > A03A DRUGS FOR FUNCTIONAL GASTROINTESTINAL DISORDERS > A03AB Synthetic anticholinergics, quaternary ammonium compounds > A03AB19 this compound
* Drug groups > Neuropsychiatric agent > DG01491  Muscarinic cholinergic receptor antagonist > DG00041  this compound
* Drug groups > Gastrointestinal agent > DG01975  Agents for peptic ulcer > DG00041  this compound

The compound described above: Timepidium bromide
KEGG compound C12768
Also called: Timepidium bromide anhydrous

Comment:
* ATC code: A03AB19
* Drug group: DG00041

Cross-references:
* CAS: 35035-05-3
* PubChem: 583157
* NIKKAJI: J243.932H
